Type: complex
Organism: Homo sapiens

Curated causal relations that act on it:
DNA_damage (stimulus) up-regulates [this complex] (indirect).
  Evidence (PMID 10542278; in vitro): HMLH1 and hPMS2 function in postreplicative mismatch repair in the form of a heterodimer referred to as hMutLα. Tumors or cell lines lacking this factor display mutator phenotypes and microsatellite instability, and mutations in the hMLH1 andhPMS2 genes predispose to hereditary non-polyposis colon cancer. Recombinant hMutLα and hMutLβ, expressed in the baculovirus system, were tested for their activity in an in vitro mismatch repair assay.

MLH1 (DNA mismatch repair protein Mlh1) is a component of [this complex].
  Evidence (PMID 10542278; Homo sapiens): Hmlh1 and hpms2 function in postreplicative mismatch repair in the form of a heterodimer referred to as hmutl_

PMS2 (Mismatch repair endonuclease PMS2) is a component of [this complex].
  Evidence (PMID 10542278; Homo sapiens): Hmlh1 and hpms2 function in postreplicative mismatch repair in the form of a heterodimer referred to as hmutl_

Regulated entity: MLH1/PMS2
Identifier: SIGNOR-C59
Members: MLH1, PMS2